Resolvin E1
KEGG compound C18171
Also called: 5S,12R,18R-Trihydroxy-6Z,8E,10E,14Z,16E-eicosapentaenoic acid

Properties:
* Formula: C20H30O5
* Exact mass: 350.2093
* Mol weight: 350.45

Classification:
* Lipids > FA  Fatty acyls > FA03 Eicosanoids > FA0314 Resolvin Es

Cross-references:
* PubChem: 96024387
* ChEBI: 81559
* LIPIDMAPS: LMFA03140003
* J-GLOBAL: J2.218.407E
